smpd4, sphingomyelin phosphodiesterase 4 (Danio rerio)
======================================================

Lipid-related gene in the LIPID MAPS Proteome Database (LMP012251). Gene ID 793294. UniProt Q6PFJ7.

Synonyms: zgc:66367; wu:fb22d05; wu:fi25e10
Alternate names: sphingomyelin phosphodiesterase 4; nSMase3; nSMase-3; neutral sphingomyelinase 3; neutral sphingomyelinase III
EC Number: 3.1.4.12
Catalytic Activity: Sphingomyelin + H(2)O = N-acylsphingosine + phosphocholine.
Cofactor: Name=Mg(2+); Xref=ChEBI:CHEBI:18420; Evidence={ECO:0000250};
Function: Catalyzes the hydrolysis of membrane sphingomyelin to form phosphorylcholine and ceramide. {ECO:0000250}.
Subcellular Location: Endoplasmic reticulum membrane; Single-pass membrane protein. Golgi apparatus membrane {ECO:0000250}; Single- pass membrane protein {ECO:0000250}.
KEGG pathways: Metabolic pathways; Sphingolipid metabolism
GO function: metal ion binding (IEA); sphingomyelin phosphodiesterase activity (IEA); sphingomyelin phosphodiesterase D activity (IEA)
GO component: endoplasmic reticulum (IEA); Golgi apparatus (IEA); integral component of membrane (IEA)
Domains: Sphingomyelin phosphodiesterase 4